NOS pathway and potential effects of NO on cardiovascular, renal and metabolic functions
Nitric oxide signalling in kidney regulation and cardiometabolic health. Mattias Carlström. Nat Rev Nephrol. 2021;17(9):575-590. PMC8169406, F1

Nitric oxide (NO) is endogenously formed by three different nitric oxide synthase (NOS) isoforms: neuronal NOS (nNOS), inducible (iNOS) and endothelial NOS (eNOS). The activity of these enzymes is oxygen dependent and requires l-arginine and several co-factors (calmodulin, nicotinamide adenine dinucleotide phosphate (NADPH), tetrahydrobiopterin (BH4), flavin adenine dinucleotide (FAD) and flavin mononucleotide (FMN)). NO binds to the reduced heme site (Fe2+) of soluble guanylyl cyclase (sGC), which activates this enzyme, leading to the formation of the second messenger cyclic GMP (cGMP) from GTP. NO is a short-lived molecule that is oxidized in blood and tissues to form nitrite (NO3−), nitrate (NO2−) and other bioactive nitrogen species. NO bioactivity has been associated with numerous favourable effects in cardiovascular, renal and metabolic systems, mainly via cGMP-dependent mechanisms, although cGMP-independent mechanisms have also been reported. These mechanisms are multifactorial and involve modulation of protein function and immune cells, reductions in angiotensin II (Ang II) signalling, oxidative stress and sympathetic nerve activity and modulation of mitochondrial function. GFR, glomerular filtration rate.

Candidate Homo sapiens genes, from OCR of the figure and alias matching: NOS1, NOS2, NOS3, DECR1, FMN1, BRCA2, FANCD2, PSEN1, ENO4, SGCB, GUCY1A2, GUCY1A1, GUCY1B1, GUCY1B2, MTG1, ANGPT2, VPS51, CD36, FAT1
